# Vitamin E (USP)
KEGG drug D02331
Also called: Eprolin (TN)

Properties:
* Formula: C29H49O2R

Efficacy:
* Supplement (vitamin E)

Comment:
* Vitamin E may consist of d- or dl-alpha tocopherol, d- or dl-alpha tocopheryl acetate, d- or dl-alpha tocopheryl acid succinate, mixed tocopherols concentrate, or d-alpha tocopheryl acetate concentrate.
* d-alpha Tocopherol (R = -H)
* dl-alpha Tocopherol (CAS 10191-41-0) (R = -H)
* d-alpha Tocopheryl acetate (CAS 58-95-7) (R = -COCH3)
* dl-alpha Tocopheryl acetate (CAS 52225-20-4) (R = -COCH3)
* d-alpha Tocopheryl acid succinate (CAS 4345-03-3) (R = -COCH2CH2COOH)
* dl-alpha Tocopheryl acid succinate (CAS 17407-37-3) (R = -COCH2CH2COOH)
* Tocopherol (R = -H)
* Tocopherol acetate (R = -COCH3)
* Tocopherol calcium succinate
* Tocopherol nicotinate (R = -COC6H4N)

Cross-references:
* CAS: 1406-18-4
* PubChem: 7849390
* NIKKAJI: J203.513H
